Organism: Homo sapiens

Receptors in cell-cell communication lists:
- PTGDR (Prostaglandin D2 receptor): listed by MetaLinksDB; metabolite activation; metabolite binding; score 800
- PTGDR2 (Prostaglandin D2 receptor 2): listed by MetaLinksDB; metabolite activation; metabolite binding; score 833

Ligand: Delta-12-Prostaglandin J2